Curated chemical-gene interactions, Comparative Toxicogenomics Database
Organism: organism not stated

Interactions in context:
- the compound inhibits the reaction [Glucose results in increased expression of ICAM1 mRNA] (PMID 21367880)

Compound: isoangustone A (MeSH C551631)
